Organism: Homo sapiens

Complexes listed under this subunit:
1. [this subunit] x2 [PDB; PDB:4rpu, PDB:4l3t]

Subunit: PITRM1